PLA2G4A, phospholipase A2, group IVA (cytosolic, calcium-dependent) (Homo sapiens)
============================================================

Lipid-related gene in the LIPID MAPS Proteome Database (LMP001081). Gene ID 5321. UniProt P47712.

Synonyms: PLA2G4; cPLA2-alpha
Alternate names: cytosolic phospholipase A2; cPLA2; lysophospholipase; phospholipase A2 group IVA; phosphatidylcholine 2-acylhydrolase; calcium-dependent phospholipid-binding protein
Map Location: 1q25
EC Number: 3.1.1.4
Summary: This gene encodes a member of the cytosolic phospholipase A2 group IV family. The enzyme catalyzes the hydrolysis of membrane phospholipids to release arachidonic acid which is subsequently metabolized into eicosanoids. Eicosanoids, including prostaglandins and leukotrienes, are lipid-based cellular hormones that regulate hemodynamics, inflammatory responses, and other intracellular pathways. The hydrolysis reaction also produces lysophospholipids that are converted into platelet-activating factor. The enzyme is activated by increased intracellular Ca(2+) levels and phosphorylation, resulting in its translocation from the cytosol and nucleus to perinuclear membrane vesicles. [provided by RefSeq, Jul 2008]
Biophysicochemical Properties: Kinetic parameters: Vmax=2.7 umol/min/mg enzyme for the phospholipase A2 reaction ; Vmax=4.6 umol/min/mg enzyme for the lysophosphatase reaction ;
Catalytic Activity: 2-lysophosphatidylcholine + H(2)O = glycerophosphocholine + a carboxylate.
Catalytic Activity: Phosphatidylcholine + H(2)O = 1- acylglycerophosphocholine + a carboxylate.
Disease: Note=PLA2G4A mutations resulting in phospholipase A2 deficiency have been found in a patient affected by recurrent episodes of multiple complicated ulcers of the small intestine, not due to cyclooxygenase inhibitors use. Disease features also include platelet dysfunction, and globally decreased eicosanoid synthesis (PubMed:18451993).
Enzyme Regulation: Stimulated by agonists such as ATP, EGF, thrombin and bradykinin as well as by cytosolic Ca(2+).
Function: Selectively hydrolyzes arachidonyl phospholipids in the sn-2 position releasing arachidonic acid. Together with its lysophospholipid activity, it is implicated in the initiation of the inflammatory response.
Ptm: Activated by phosphorylation at both Ser-505 and Ser-727. {ECO
Similarity: Contains 1 C2 domain. {ECO
Similarity: Contains 1 PLA2c domain. {ECO
Subcellular Location: Cytoplasm. Cytoplasmic vesicle. Note=Translocates to membrane vesicles in a calcium-dependent fashion.
Subunit: Interacts with KAT5. {ECO
Tissue Specificity: Expressed in various tissues such as macrophages, platelets, neutrophils, fibroblasts and lung endothelium.
KEGG pathways: Inflammatory mediator regulation of TRP channels; Oxytocin signaling pathway; Platelet activation; Ras signaling pathway
GO function: calcium-dependent phospholipase A2 activity (EXP); calcium-dependent phospholipid binding (IDA); calcium ion binding (IDA); lysophospholipase activity (IEA); phospholipase A2 activity (IDA)
GO process: arachidonic acid metabolic process (TAS); arachidonic acid secretion (IEA); blood coagulation (TAS); cardiolipin acyl-chain remodeling (TAS); cellular response to antibiotic (IEA); glycerophospholipid biosynthetic process (TAS); icosanoid biosynthetic process (IEA); icosanoid metabolic process (NAS); phosphatidic acid biosynthetic process (TAS); phosphatidylcholine acyl-chain remodeling (TAS); phosphatidylethanolamine acyl-chain remodeling (TAS); phosphatidylglycerol acyl-chain remodeling (TAS); phosphatidylinositol acyl-chain remodeling (TAS); phosphatidylserine acyl-chain remodeling (TAS); phospholipid catabolic process (IEA); phospholipid metabolic process (TAS); platelet activating factor biosynthetic process (NAS); platelet activation (TAS); regulation of cell proliferation (IEA); small molecule metabolic process (TAS)
GO component: cytoplasm (IDA); cytoplasmic vesicle (IEA); cytosol (NAS); endoplasmic reticulum membrane (TAS); Golgi apparatus (IEA); mitochondrial inner membrane (TAS)
Domains: Acyl transferase/acyl hydrolase/lysophospholipase; C2 domain; Lysophospholipase, catalytic domain